Pathway figure: Hair Growth Stimulation Effect of Centipeda minima Extract: Identification of Active Compounds and Anagen-Activating Signaling Pathways
Paper: Hair Growth Stimulation Effect of Centipeda minima Extract: Identification of Active Compounds and Anagen-Activating Signaling Pathways. Byoung Ha Kim, et al. Biomolecules. 2021 Jul;11(7):976. PMC8301965, F9
Text mining of the figure suggests these Homo sapiens genes: LRP6, LRP5, CTNNB1, APC, IGF1

Caption: The effect of Centipeda minima extract (CMX) on hair growth. (A) Wnt activation and related signal pathways. The above figure shows CMX as a major effector of the Wnt/β-catenin signaling pathway. In the absence of the Wnt ligand, the levels of β-catenin are low in the cytoplasm. However, when the Wnt ligand binds to frizzled (FZDR), LRP5/6 (low-density lipoprotein receptor-related protein 5 or 6), and Axin disruption complexes, β-catenin accumulates in the cytoplasm, migrates into the nucleus, interacts with the TCF transcription factor, and activates the target genes, such as Wnt5a/FZDR/VEGF. Additionally, CMX enhances ERK activation and the expression of growth factors, such as VEGF and IGF-1, in the extracellular medium. (B) Effect of CMX on anagen stimulation. The activation of the Wnt/β-catenin signaling pathway promotes anagen induction.
